RHEA:30975: phytoene desaturase (3,4-didehydrolycopene-forming)

Enzyme classification: EC 1.3.99.30, phytoene desaturase (3,4-didehydrolycopene-forming)
Equation: 15-cis-phytoene + 5 A = all-trans-3,4-didehydrolycopene + 5 AH2
Left side:
- 15-cis-phytoene: CHEBI:27787; formula C40H64, charge 0; SMILES CC(C)=CCC/C(C)=C/CC/C(C)=C/CC/C(C)=C/C=C\C=C(/C)CC/C=C(\C)CC/C=C(\C)CCC=C(C)C
- 5 x A [hydrogen acceptor]: CHEBI:13193; formula R, charge 0; SMILES *
Right side:
- all-trans-3,4-didehydrolycopene: CHEBI:62474; formula C40H54, charge 0; SMILES CC(C)=C/C=C/C(C)=C/C=C/C(C)=C/C=C/C(C)=C/C=C/C=C(C)/C=C/C=C(C)/C=C/C=C(\C)CCC=C(C)C
- 5 x AH2 [hydrogen donor]: CHEBI:17499; formula H2R, charge 0; SMILES [H]*[H]
Reaction SMILES (left to right): CC(C)=CCC/C(C)=C/CC/C(C)=C/CC/C(C)=C/C=C\C=C(/C)CC/C=C(\C)CC/C=C(\C)CCC=C(C)C.*.*.*.*.*>>CC(C)=C/C=C/C(C)=C/C=C/C(C)=C/C=C/C(C)=C/C=C/C=C(C)/C=C/C=C(C)/C=C/C=C(\C)CCC=C(C)C.[H]*[H].[H]*[H].[H]*[H].[H]*[H].[H]*[H]
Status: approved, chemically balanced.
Cross-references: KEGG R09703; MetaCyc RXN-12413
Comment: Multi-step reaction: RHEA:30603 + RHEA:30607 + RHEA:30611 + RHEA:30623 + RHEA:30979

Enzymes curated in Swiss-Prot (2 proteins, 2 organisms):
- Cercospora nicotianae (Barn spot disease fungus): PDH1, Phytoene desaturase (P48537)
- Phycomyces blakesleeanus (strain ATCC 8743b / DSM 1359 / FGSC 10004 / NBRC 33097 / NRRL 1555): carB, Phytoene desaturase (P54982)

Literature: PMID:11017770, PMID:18812228
